MNXR203292: reaction in the MetaNetX namespace

Reaction: reduced [NADPH--hemoprotein reductase] + hancockiamide A + O2 = oxidized [NADPH--hemoprotein reductase] + hancockiamide G + 2 H2O
Not balanced or not checked.

The same reaction in each source database:
- Rhea 81087: hancockiamide A + reduced [NADPH--hemoprotein reductase] + O2 = hancockiamide G + oxidized [NADPH--hemoprotein reductase] + 2 H2O + H(+)
